RHEA:75983: (indol-3-yl)acetate(out) + a dicarboxylate(in) = (indol-3-yl)acetate(in) + a dicarboxylate(out)

Left side:
- (indol-3-yl)acetate [indole-3-acetate] (outside): CHEBI:30854; formula C10H8NO2, charge -1; SMILES O=C([O-])Cc1c[nH]c2ccccc12
- a dicarboxylate [dicarboxylic acid dianion] (inside): CHEBI:28965; formula C2O4R, charge -2; SMILES O=C([O-])*C(=O)[O-]
Right side:
- (indol-3-yl)acetate [indole-3-acetate] (inside): CHEBI:30854; formula C10H8NO2, charge -1; SMILES O=C([O-])Cc1c[nH]c2ccccc12
- a dicarboxylate [dicarboxylic acid dianion] (outside): CHEBI:28965; formula C2O4R, charge -2; SMILES O=C([O-])*C(=O)[O-]
Reaction SMILES (left to right): O=C([O-])CC1=CN/C2=C\C=C/C=C\12.O=C([O-])*C(=O)[O-]>>O=C([O-])CC1=CN/C2=C\C=C/C=C\12.O=C([O-])*C(=O)[O-]
Status: approved, transport across a membrane, chemically balanced.

Enzymes curated in Swiss-Prot (14 proteins, 8 organisms):
- Homo sapiens (Human): SLC22A6, Solute carrier family 22 member 6 (Q4U2R8; experimental; PMID:14675047); SLC22A8, Organic anion transporter 3 (Q8TCC7; experimental; PMID:14675047)
- Macaca fascicularis (Crab-eating macaque) (Cynomolgus monkey): SLC22A8, Organic anion transporter 3 (Q4W8A2; by similarity); SLC22A6, Solute carrier family 22 member 6 (Q4W8A3; experimental; PMID:15846473)
- Rattus norvegicus (Rat): Slc22a6, Solute carrier family 22 member 6 (O35956; experimental; PMID:14675047); Slc22a8, Organic anion transporter 3 (Q9R1U7; experimental; PMID:14675047)
- Bos taurus (Bovine): SLC22A6, Solute carrier family 22 member 6 (Q864Z3; by similarity)
- Mus musculus (Mouse): Slc22a8, Organic anion transporter 3 (O88909; by similarity); Slc22a6, Solute carrier family 22 member 6 (Q8VC69; by similarity)
- Oryctolagus cuniculus (Rabbit): SLC22A8, Organic anion transporter 3 (Q8HY24; by similarity); SLC22A6, Solute carrier family 22 member 6 (Q9TSY7; by similarity)
- Pongo abelii (Sumatran orangutan) (Pongo pygmaeus abelii): SLC22A8, Organic anion transporter 3 (Q5R9C4; by similarity)
- Sus scrofa (Pig): SLC22A8, Organic anion transporter 3 (Q70BM6; by similarity); SLC22A6, Solute carrier family 22 member 6 (Q8MK48; by similarity)

Literature: PMID:14675047, PMID:15846473
